hsa-miR-324-5p
Homo sapiens, miRTarBase

Content: experimentally tested microRNA to target interactions; genes are those of the organism named

Repressed targets with strong evidence (14):
- SP1 (Sp1 transcription factor): ELISA, Luciferase reporter assay, qRT-PCR, Western blot (site GGGAUGC); Flow cytometry, Immunoprecipitaion (IP), qRT-PCR, Western blotting (site AUACCCCUUAACCCCGGGAUGCA); PMID 26177288, 32821159
- SOCS3 (suppressor of cytokine signaling 3): Luciferase reporter assay, Western blotting, qRT-PCR, ELISA (site AUGCUGACAGGGCAGU); PMID 33191336
- GLI1 (GLI family zinc finger 1): Luciferase reporter assay, Western blot; Luciferase reporter assay; PMID 20216554, 18756266
- SUFU (SUFU negative regulator of hedgehog signaling): Immunofluorescence, Luciferase reporter assay, qRT-PCR, Western blotting (site CAGCCAGAUGCAGAGCGAGUGGAUGCA); PMID 33017570
- CD274 (CD274 molecule): Luciferase reporter assay; PMID 27080341
- MTFR1 (mitochondrial fission regulator 1): Luciferase reporter assay; PMID 26633713
- FBXO11 (F-box protein 11): In situ hybridization, Luciferase reporter assay, qRT-PCR, Western blotting (site AGACUUCCUAGGAAGGGAUGCA); In situ hybridization, Luciferase reporter assay, qRT-PCR, Western blotting (site GAGACTTCCUAGGAAGGGATGCA); PMID 33061453, 31778188
- CDK16 (cyclin dependent kinase 16): Luciferase reporter assay, Western blotting, qRT-PCR, RNA pull down assay (site CAGGCAGCGGCUGGAGGGAUGCC); PMID 35273726
- SMO (smoothened, frizzled class receptor): Luciferase reporter assay, Western blot; Luciferase reporter assay, Western blot (site ACACCCAUUUAGUGGGGGAUGGG); PMID 20216554, 18756266
- LINC00491 (long independently transcribed non-coding RNA 491): Flow cytometry, Immunoprecipitaion (IP), qRT-PCR, Western blotting (site GGUUAGGUAAAAUAAGGGAUGCA); PMID 32821159
- MAP1LC3A (microtubule associated protein 1 light chain 3 alpha): Luciferase reporter assay, Western blotting, qRT-PCR, RNA pull down assay (site CCCCTGGTGGGTTGGACAGGGATGCT); PMID 38581048
- GATA6-AS1 (GATA6 antisense RNA 1): Luciferase reporter assay, Western blotting, qRT-PCR (site CTCCGACCCTATCTCGGGATGCT); PMID 33061453
- ETS1 (ETS proto-oncogene 1, transcription factor): ELISA, Luciferase reporter assay, qRT-PCR, Western blot; PMID 26177288
- TGFB2 (transforming growth factor beta 2): Luciferase reporter assay, Western blotting, Immunoprecipitaion (IP), RNA-seq, qRT-PCR; PMID 31858815

Weak evidence from CLASH, PMID 23622248 (243):
AARS1, ABCC4, ACIN1, ACTB, ACTN4, ADGRB2, AGAP1, AGO1, AHNAK, AK3, ALDOA, ANAPC13, ANXA6, ANXA7, APOF, ARF1, ARFGAP2, ARHGEF10L, ARID1B, ARID5A, ARNT, ARPP19, ASF1B, ASS1, ATP5F1B,
ATP5PD, ATXN2L, BIVM, BOP1, BTBD2, BTN3A1, C8orf33, CACHD1, CBS, CCND3, CDC123, CDS1, CELF2, CENPB, CFL1, CHCHD10, CKB, CLN6, CLPB, COL14A1, COL6A1, COPS3, COX5A, CRY1, CS,
CTTNBP2NL, CUEDC2, DAP3, DBT, DDX11, DDX20, DEAF1, DEF8, DNAJC11, DNAL1, DYRK1A, DYRK1B, EDC3, ELOVL5, ESD, FAM43B, FBL, FLNA, FOXC1, GANAB, GEMIN5, GID8, GIGYF1, GMNN, GNB2,
GTF3C1, H3-3B, H3C15, HMGXB3, HNRNPA1, HNRNPH2, HNRNPL, HOXA9, HSD17B4, HSPA1B, HSPD1, HTT, IPO5, ITM2C, ITPR2, JCAD, KCNG1, KHDC4, KIF3B, KLHDC3, LACC1, LARS2, LDHA, LDHB, MAPKAPK2,
MAZ, MDC1, MEA1, MID2, MKLN1, MPI, MRPL14, MSH6, MTHFD1, MTMR12, MYADM, MYO1C, MYOD1, MZT2A, NANS, NDUFS1, NELFB, NFIX, NKX2-5, NME3, NSD2, NSMF, NUP160, NUP188, NUP85,
OSTC, PA2G4, PACS1, PAK4, PALM, PARM1, PAX3, PDRG1, PDXP, PFAS, PGAM1, PGK1, PIAS4, PIN1, PKD1, PMS2, POLD1, POLE, POLR2A, POLR3H, POTEG, PPIA, PPIAL4G, PPM1F, PPP1R18,
PRPF8, PSMA4, PSMC5, PSMD11, PSMD2, PSMD4, PSME1, PSME3, PTK7, PUM1, PXDN, RAB11FIP1, RAB1B, RAB6A, RACK1, RAD51D, RAP2B, RAPH1, RARS1, RBBP4, RELA, RER1, RNF26, RPL27, RPL36AL,
RPL37, RPP30, RPS2, RUSC2, SACK1H, SAP18, SAP30BP, SARS2, SCARB1, SCD, SCD5, SEC23IP, SEC61B, SEPTIN8, SF3B2, SLC25A3, SLC26A2, SLC39A10, SMAD2, SMARCD2, SNX7, SOBP, SPEN, SPOPL, SRRM1,
STXBP4, SYNGR2, TACC3, TAX1BP3, TBC1D10B, TBCB, TCF7L2, TCOF1, TIMELESS, TIMM50, TMEM129, TMEM63B, TMEM8B, TNKS, TP53, TRAFD1, TRAP1, TRERF1, TRPC4AP, TUBA1A, TUBA1B, TUBA1C, TUBB, TUBGCP6, TUFM,
TUT1, UBA1, UBE2I, UBE2S, UBL5, UNKL, USP16, USPL1, VANGL1, VPS51, WASHC5, WBP2, WIZ, XPO6, YWHAH, ZBED1, ZIC5, ZMYND11

Weak evidence from HITS-CLIP, PMID 19536157 (9):
- ADORA3 (adenosine A3 receptor)
- AMZ1 (archaelysin family metallopeptidase 1)
- CRTC1 (CREB regulated transcription coactivator 1)
- GYS1 (glycogen synthase 1)
- IGDCC3 (immunoglobulin superfamily DCC subclass member 3)
- MGAT5B (alpha-1,6-mannosylglycoprotein 6-beta-N-acetylglucosaminyltransferase B)
- NEBL (nebulette)
- NEUROD2 (neuronal differentiation 2)
- TOM1 (target of myb1 membrane trafficking protein)

Weak evidence from HITS-CLIP, PMID 23313552 (2):
- ARID5B (AT-rich interaction domain 5B)
- RAN (RAN, member RAS oncogene family)

Weak evidence from HITS-CLIP, PMID 23824327 (15):
- CLMP (CXADR like cell adhesion molecule)
- CYP20A1 (cytochrome P450 family 20 subfamily A member 1)
- DAZAP2 (DAZ associated protein 2)
- HRH1 (histamine receptor H1)
- KLF7 (KLF transcription factor 7)
- LRRC47 (leucine rich repeat containing 47)
- NFATC1 (nuclear factor of activated T cells 1)
- PCDH11X (protocadherin 11 X-linked)
- PCDH11Y (protocadherin 11 Y-linked)
- POLM (DNA polymerase mu)
- RBM23 (RNA binding motif protein 23)
- UBXN11 (UBX domain protein 11)
- UGT8 (UDP glycosyltransferase 8)
- VMAC (vimentin type intermediate filament associated coiled-coil protein)
- ZNF747 (zinc finger protein 747)

Weak evidence from HITS-CLIP, PMID 24906430 (1):
NSUN3

Weak evidence from PAR-CLIP, PMID 20371350 (3):
- ARID1A (AT-rich interaction domain 1A)
- SERTAD2 (SERTA domain containing 2)
- TMCC1 (transmembrane and coiled-coil domain family 1)

Weak evidence from PAR-CLIP, PMID 21572407 (5):
GNB1, CHIC1, FOXO1, KIAA0408, SGO1

Weak evidence from PAR-CLIP, PMID 22012620 (1):
- OPRL1 (opioid related nociceptin receptor 1)

Weak evidence from PAR-CLIP, PMID 23446348 (3):
- METAP2 (methionyl aminopeptidase 2)
- TRIM23 (tripartite motif containing 23)
- YOD1 (YOD1 deubiquitinase)

Weak evidence from PAR-CLIP, PMID 23592263 (4):
- MEMO1 (mediator of cell motility 1)
- NSMCE1 (NSE1 component of SMC5/6 complex)
- SLITRK4 (SLIT and NTRK like family member 4)
- UGCG (UDP-glucose ceramide glucosyltransferase)

Weak evidence from PAR-CLIP, PMID 24398324 (1):
PISD

Weak evidence from PAR-CLIP, PMID 26701625 (1):
CLPTM1

Weak evidence from PAR-CLIP, PMID 27292025 (3):
- POTEM (POTE ankyrin domain family member M)
- REEP4 (receptor accessory protein 4)
- RPL41 (ribosomal protein L41)
